hsa-miR-4755-5p
Homo sapiens, miRTarBase

Content: experimentally tested microRNA to target interactions; genes are those of the organism named

Weak evidence from HITS-CLIP, PMID 19536157 (27):
ASGR1, ASIC4, BAG2, BTLA, DHODH, GLUL, KANSL1, KLF13, LURAP1, LY6G6D, LY6G6F, MED8, MRE11, MRPS15, MTRNR2L1, NUDT7, NUP42, SETD1A, SKA2, SLC43A1, SLC5A12, UTP4, ZBTB43, ZBTB8B, ZCCHC24,
ZNF177, ZNF385D

Weak evidence from HITS-CLIP, PMID 21572407 (1):
- IFTAP (intraflagellar transport associated protein)

Weak evidence from HITS-CLIP, PMID 23313552 (2):
- RUNX1 (RUNX family transcription factor 1)
- ETV3 (ETS variant transcription factor 3)

Weak evidence from HITS-CLIP, PMID 23824327 (176):
CCDC93, ACSBG1, ELP2, MACF1, SP1, PAPOLG, RORB, FEM1B, MYOCD, DPF2, TTC38, TGIF2, MUC4, SCUBE3, RBM27, BBS9, JCAD, AGAP1, AS3MT, RBM23, ZNF689, TFDP3, SPOP, SYT6, TTC39B,
UCHL5, CHCHD3, MAFG, TOM1L2, SLC38A7, PPP1R3G, MTA3, ELAPOR2, CAMK2G, B4GALNT3, SH2B3, DNAJB5, HCAR2, SLC7A2, PHKG1, HNRNPA2B1, UGT2B28, BRD4, SLC41A1, CCN4, SMOC1, TMEM156, VASP, AP1S2, HCFC2,
KNTC1, TRIM10, CACNG8, SACK1F, ALDH6A1, SEMA4G, CDH4, MDFI, CHCT1, FBLIM1, ZSCAN22, PADI2, SIX1, ADCYAP1R1, SFT2D2, PRICKLE4, BCL7A, SYNJ2BP, WWC3, DUSP10, TMEM236, CHCHD5, QPRT, ARHGAP6, AMOTL2,
NUDT3, GLP1R, ABL2, CHRDL1, NFIA, SLC11A1, EXOC5, LIPG, MAGEB4, FSTL4, GLIPR1L2, CACHD1, CEP70, PHF19, HLA-DRB5, NOVA2, SHOX2, TSKU, ST3GAL1, SAMD1, CDC42EP4, WHAMM, RCAN1, ANKRD45, ATF6B,
TCF7L2, PPP3R1, POU2F1, SLC39A11, MYRF, AFF4, BZW1, HLA-DRB1, ZKSCAN4, ABHD15, RNF122, SPNS1, GALNT1, GTF3C3, NOX5, AK2, VPS37A, GP2, RPP40, MCTP1, FGD1, LINC00598, ZBTB22, SRCAP, MACC1,
STEAP4, TM4SF20, RGS6, FNBP1L, CHRM2, KLHL40, TMTC2, SURF6, MICA, ABCC12, ZNF747, NFATC1, CPT1B, CACNA1G, ARAP2, SRPX2, VN1R1, FAM174B, ZNF48, CHRM3, BTBD3, UFD1, LRRC55, TNFSF15, NPTX1,
EPHA4, DPF3, NOTCH1, VANGL2, CHORDC1, SOWAHC, MYLK4, PRSS38, TENT4B, UBE2J1, RAB14, MARCHF1, ITPKC, BMPR1A, NEGR1, CELF2, DNAJC30, CELSR3, TOR1AIP1, BID, PTPRT, RABL3, IPCEF1, TMOD3, NGDN,
GJB7

Weak evidence from HITS-CLIP, PMID 27418678 (2):
- KCNK6 (potassium two pore domain channel subfamily K member 6)
- RAB3IP (RAB3A interacting protein)

Weak evidence from HITS-CLIP, PMID 28735896 (1):
- CHD5 (chromodomain helicase DNA binding protein 5)

Weak evidence from PAR-CLIP, PMID 20371350 (5):
- RRS1 (regulator of ribosome synthesis 1)
- IRF2BP2 (interferon regulatory factor 2 binding protein 2)
- FOXC1 (forkhead box C1)
- XKR4 (XK related 4)
- IGFBP5 (insulin like growth factor binding protein 5)

Weak evidence from PAR-CLIP, PMID 21572407 (8):
- MED4 (mediator complex subunit 4)
- HOXC8 (homeobox C8)
- PCTP (phosphatidylcholine transfer protein)
- ATXN1 (ataxin 1)
- RAB10 (RAB10, member RAS oncogene family)
- PLPP3 (phospholipid phosphatase 3)
- CDC23 (cell division cycle 23)
- SLC67A2 (solute carrier family 67 member 2)

Weak evidence from PAR-CLIP, PMID 22012620 (12):
- ADAT2 (adenosine deaminase tRNA specific 2)
- DDI2 (DDI proteasomal shuttling factor 2)
- DNAJC10 (DnaJ heat shock protein family (Hsp40) member C10)
- EFNB2 (ephrin B2)
- IKZF2 (IKAROS family zinc finger 2)
- LSAMP (limbic system associated membrane protein)
- SH3TC2 (SH3 domain and tetratricopeptide repeats 2)
- TAF1D (TATA-box binding protein associated factor, RNA polymerase I subunit D)
- TWF1 (twinfilin actin binding protein 1)
- TXNIP (thioredoxin interacting protein)
- ZFHX3 (zinc finger homeobox 3)
- ZYG11B (zyg-11 family member B, cell cycle regulator)

Weak evidence from PAR-CLIP, PMID 22100165 (2):
- CACNA1C (calcium voltage-gated channel subunit alpha1 C)
- LIPC (lipase C, hepatic type)

Weak evidence from PAR-CLIP, PMID 22291592 (2):
TLK2, TMEFF2

Weak evidence from PAR-CLIP, PMID 23446348 (7):
ZNF431, EID2B, POU2F2, OPN5, EEF2, TPPP, SEZ6L

Weak evidence from PAR-CLIP, PMID 23592263 (7):
BCAN, IL38, RACGAP1, RHOB, SOD2, SORCS2, ZDHHC20

Weak evidence from PAR-CLIP, PMID 24398324 (1):
SCARB2

Weak evidence from PAR-CLIP, PMID 26701625 (4):
BCL9L C1RL MYO18A WDR45B

Weak evidence from PAR-CLIP, PMID 27292025 (4):
NR3C1 TOR2A AGO2 LINC03040
